The regulation of ITGB4BP in cells
The biological roles of ITGB4BP and its potential effect on fibrosis. Jianglin Tan, et al. Int J Burns Trauma. 2011;1(1):51-55. PMC3415943, F1

The regulation of ITGB4BP in cells. With the phosphorylation of ITGB4BP, its dissociation from 60s subunit allows the formation of 80s subunit and further induces the protein synthesis as a translation initiation factor. Secondly, ITGB4BP downregulates the special protein expression via RISC. Thirdly, ITGB4BP inhibits cell apoptosis through Bcl-2/Bax signal pathway. Fourthly, ITGB4BP regulates cell adhesion and cytoskeleton formation via connecting integrin and intermediate filaments.

Candidate Homo sapiens genes, from OCR of the figure and alias matching: BCL2, SCPEP1, BAX, EIF6
